Reaction: glycocholate (MNXM1371202) [side 1] + 2 Na(+) (MNXM27) [side 1] = glycocholate (MNXM1371202) [side 2] + 2 Na(+) (MNXM27) [side 2]
Mass and charge balanced. Transport between compartments.
Compounds:
- glycocholate (MNXM1371202; chebi:29746), C26H42NO6, charge -1, SMILES C[C@H](CCC(=O)NCC(=O)[O-])[C@H]1CC[C@H]2[C@@H]3[C@H](O)C[C@@H]4C[C@H](O)CC[C@]4(C)[C@H]3C[C@H](O)[C@]12C
- Na(+) (MNXM27; chebi:29101), Na, charge 1, SMILES [Na+]

The same reaction in each source database:
- BiGG: 2 Sodium [cytosol] + Glycocholate [cytosol] = 2 Sodium [extracellular] + Glycocholate [extracellular]
- Rhea: glycocholate(out) + 2 Na(+)(out) = glycocholate(in) + 2 Na(+)(in)
- VMH: 2 Sodium [extracellular] + glycocholate [extracellular] => 2 Sodium [cytosol] + glycocholate [cytosol]

Names: Glycocholate transport via sodium cotransport

Source identifiers: BiGG GCHOLAt2, Rhea 71935, VMH GCHOLAt2
MetaNetX MNXR100071
